1-hexadecanoyl-2-acyl-sn-glycero-3-phosphoethanolamine (cpd40856) in ModelSEED biochemistry

formula C22H43NO8PR, charge 0; SMILES *C(=O)O[C@H](COC(=O)CCCCCCCCCCCCCCC)COP(=O)([O-])OCC[NH3+]

Synonyms: 1-hexadecanoyl-2-acyl-phosphatidylethanolamine; 1-hexadecanoyl-2-acyl-sn-glycero-3-phosphoethanolamine zwitterion; 1-palmitoyl-2-acyl-sn-glycero-3-phosphoethanolamine; 1-palmitoyl-2-acyl-sn-phosphatidylethanolamine zwitterion; a 1-palmitoyl-2-acyl-phosphatidylethanolamine; phosphatidylethanolamine (1-palmitoyl, 2-acyl)

MetaCyc a-1-palmitoyl-2-acyl-phosphatidylethanol; ChEBI 77370

Formed in:
- Palmitoyl-CoA + L-1-Lysophosphatidylethanolamine <=> CoA + 1-hexadecanoyl-2-acyl-sn-glycero-3-phosphoethanolamine (rxn56955)
Consumed in:
- H2O + 1-hexadecanoyl-2-acyl-sn-glycero-3-phosphoethanolamine <=> H+ + Palmitate + L-1-Lysophosphatidylethanolamine (rxn51209)
- core oligosaccharide-lipid A (E. coli K-12 core type) (no GlcNAc) + 1-hexadecanoyl-2-acyl-sn-glycero-3-phosphoethanolamine <=> 2-ACYL-GPE + a hepta-acylated core oligosaccharide lipid A (E. coli K-12 type) (rxn59393)